# Resomelagon
KEGG drug group DG03362

Members
  D13177  Resomelagon (USAN/INN)
  D13178  Resomelagon acetate (USAN)
